diphenyl phosphite
Homo sapiens, Comparative Toxicogenomics Database, MeSH C507805

Interactions in context:
- diphenyl phosphite binds to and results in increased activity of ESR1 protein (PMID 33049310)
- diphenyl phosphite binds to and results in increased activity of ESR2 protein (PMID 33049310)
- diphenyl phosphite binds to and results in increased activity of NR1I2 protein (PMID 33049310)
- diphenyl phosphite binds to and results in increased activity of PPARG protein (PMID 33049310)
